MNXR203398: reaction in the MetaNetX namespace

Reaction: a 3-O-[N-acetyl-alpha-D-galactosaminyl]-L-seryl-[protein] + CMP-N-acetyl-beta-neuraminate = CMP + a 3-O-[N-acetyl-alpha-neuraminosyl-(2->6)-N-acetyl-alpha-D-galactosaminyl]-L-seryl-[protein]
Not balanced or not checked.

The same reaction in each source database:
- Rhea 81647: a 3-O-[N-acetyl-alpha-D-galactosaminyl]-L-seryl-[protein] + CMP-N-acetyl-beta-neuraminate = a 3-O-[N-acetyl-alpha-neuraminosyl-(2->6)-N-acetyl-alpha-D-galactosaminyl]-L-seryl-[protein] + CMP + H(+)
